catalase (katB, PA4613)

Organism: Pseudomonas aeruginosa PAO1
Location: Periplasmic
General function: response to stimulus, oxidation-reduction process, response to oxidative stress
Specific function: 3-oxoacyl-[acyl-carrier-protein] synthase activity, heme binding, catalase activity

Reactions
2 hydrogen peroxide => 2 H2O + oxygen

Gene Ontology
Function: 3-oxoacyl-[acyl-carrier-protein] synthase activity; heme binding; catalase activity
Process: response to stimulus; oxidation-reduction process; response to oxidative stress